Organism: Geoglobus acetivorans

Sub-pathway: geranyl diphosphate from dimethylallyl diphosphate and isopentenyl diphosphate
Step 1 of 1: Geranylgeranyl pyrophosphate synthase, gene GACE_1337, UniProt A0A0A7GEY4, EC 2.5.1.-, 2.5.1.1, 2.5.1.29, 2.5.1.10
  isopentenyl diphosphate + dimethylallyl diphosphate = (2E)-geranyl diphosphate + diphosphate [RHEA:22408] PMID:30062607
  isopentenyl diphosphate + (2E)-geranyl diphosphate = (2E,6E)-farnesyl diphosphate + diphosphate [RHEA:19361] PMID:30062607
  isopentenyl diphosphate + (2E,6E)-farnesyl diphosphate = (2E,6E,10E)-geranylgeranyl diphosphate + diphosphate [RHEA:17653] PMID:30062607
  Cofactors: Mg(2+)
  Evidence for the pathway: curator inference

Pathway: geranyl diphosphate biosynthesis (isoprenoid biosynthesis) in Geoglobus acetivorans.
